MNXR147706: 2-deoxyglucosidase

Reaction: (2S,4R,5S,6R)-6-(hydroxymethyl)oxane-2,4,5-triol + an alcohol = a 2-deoxy-alpha-D-glucoside + H2O
Not balanced or not checked.
Compounds:
- (2S,4R,5S,6R)-6-(hydroxymethyl)oxane-2,4,5-triol (MNXM1107110; chebi:125684), C6H12O5, charge 0, SMILES OC[C@H]1O[C@H](O)C[C@@H](O)[C@@H]1O
- an alcohol (MNXM730846; metacycM:Alcohols), H4O*, charge 0, SMILES [H]O[*]([H])([H])[H]
- a 2-deoxy-alpha-D-glucoside (MNXM6699; chebi:37449), C6H11O5*, charge 0, SMILES [*]O[C@@H]1C[C@@H](O)[C@H](O)[C@@H](CO)O1
- H2O (WATER; mnx:WATER), H2O, charge 0, SMILES [H]O[H]
EC numbers: 3.2.1.112 (2-deoxyglucosidase)

The same reaction in each source database:
- MetaCyc 2-DEOXYGLUCOSIDASE-RXN: a 2-deoxy-alpha-D-glucoside + H2O => 2-deoxy-alpha-D-glucose + an alcohol
